Transcription factor: NR4A3 (nuclear receptor subfamily 4 group A member 3)
Organism: Homo sapiens
Source: CollecTRI
Content: signed transcription factor to target gene interactions collected from curated and text-mined resources

Activated targets (6):
- BAX (BCL2 associated X, apoptosis regulator): SIGNOR; PMID 30455429
- BBC3 (BCL2 binding component 3): SIGNOR; PMID 30455429
- CCND1 (cyclin D1): ExTRI, GEREDB; PMID 19153266
- ICAM1 (intercellular adhesion molecule 1): ExTRI, GEREDB; PMID 20558821
- MUC5AC (mucin 5AC, oligomeric mucus/gel-forming): ExTRI, GEREDB; PMID 17391532
- SKP2 (S-phase kinase associated protein 2): ExTRI, NTNU curated; PMID 21868379

Repressed targets (6):
- TGFB1 (transforming growth factor beta 1): ExTRI, GEREDB; PMID 12810687, 17941092
- CCL2 (C-C motif chemokine ligand 2): GEREDB; PMID 16873729
- IL6 (interleukin 6): GEREDB; PMID 16873729
- CCL3 (C-C motif chemokine ligand 3): GEREDB; PMID 16873729
- MSTN (myostatin): ExTRI, GEREDB; PMID 16901967
- IL1B (interleukin 1 beta): GEREDB; PMID 16873729

Targets with no sign in the literature, counted as activated by default (29):
- PTK2B (protein tyrosine kinase 2 beta): ExTRI; PMID 19843184
- LEP (leptin): ExTRI; PMID 23897430
- IL4 (interleukin 4): ExTRI; PMID 10382746
- AK5 (adenylate kinase 5): ExTRI; PMID 17202344
- IL2 (interleukin 2): ExTRI; PMID 10382746
- F2 (coagulation factor II, thrombin): ExTRI; PMID 17596136
- CRH (corticotropin releasing hormone): ExTRI; PMID 21824204
- CD28 (CD28 molecule): ExTRI; PMID 10382746
- PPARG (peroxisome proliferator activated receptor gamma): ExTRI, GEREDB, NTNU curated, TRRUST; PMID 18855877
- KRT5 (keratin 5): ExTRI; PMID 23719032
- VCAM1 (vascular cell adhesion molecule 1): ExTRI; PMID 11359843, 20558821
- BIRC3 (baculoviral IAP repeat containing 3): ExTRI; PMID 19720740
- INS (insulin): ExTRI; PMID 22507222, 24022864
- ADCYAP1 (adenylate cyclase activating polypeptide 1): ExTRI; PMID 21824204
- TBX1 (T-box transcription factor 1): ExTRI; PMID 25053428
- CSF2 (colony stimulating factor 2): ExTRI; PMID 9473212
- POMC (proopiomelanocortin): ExTRI; PMID 10875239
- HLA-G (major histocompatibility complex, class I, G): ExTRI; PMID 11137212
- SLC2A4 (solute carrier family 2 member 4): ExTRI; PMID 24022864
- HGF (hepatocyte growth factor): ExTRI; PMID 21094130
- CYP19A1 (cytochrome P450 family 19 subfamily A member 1): ExTRI; PMID 15486232
- NR4A3 (nuclear receptor subfamily 4 group A member 3): ExTRI; PMID 15746358, 16901967, 17596136, 20558821, 24022864
- EMD (emerin): ExTRI; PMID 15485921
- GUSB (glucuronidase beta): ExTRI; PMID 8123790
- TEC (tec protein tyrosine kinase): ExTRI; PMID 22739199, 9177279
- EHD1 (EH domain containing 1): ExTRI; PMID 23966855
- ITK (IL2 inducible T cell kinase): ExTRI; PMID 10382746
- CYBB (cytochrome b-245 beta chain): ExTRI; PMID 24407906
- BTK (Bruton tyrosine kinase): ExTRI; PMID 11058574, 19843184
